Pathway figure: Cluster-1, cluster-2, and cluster-3, with molecular-targeted therapeutic options
Paper: Synergistic Highly Potent Targeted Drug Combinations in Different Pheochromocytoma Models Including Human Tumor Cultures. Maria Fankhauser, et al. Endocrinology. 2019 Nov;160(11):2600-2617. PMC6795182, F1
Text mining of the figure suggests these Homo sapiens genes: EGFR, EGF, MAML3, NF1, MDH2, IRS1, CTNNB1, FH, CSDE1, TSC2, TSC1, MAX, EGLN2, EGLN1, TMEM127, VHL, HDAC1

Caption: Cluster-1, cluster-2, and cluster-3, with molecular-targeted therapeutic options. Cluster-1: The pseudo-hypoxic signaling cluster includes mutations in genes encoding for hypoxia-inducible factor 2-α (HIF2A), Krebs-cycle enzymes such as succinate dehydrogenase subunits [SDHx (SDHA, SDHB, SDHC, SDHD)], succinate dehydrogenase complex assembly factor-2 (SDHAF2), fumarate hydratase (FH), malate dehydrogenase 2 (MDH2), and isocitrate dehydrogenase (IDH), and including von Hippel–Lindau tumor suppressor (VHL) and egl-9 prolyl hydroxylase 1 and 2 (EGLN1/2). Cluster-2: The kinase signaling cluster comprises mutations in the rearranged-during-transfection (RET) proto-oncogene, neurofibromin 1 (NF1) tumor suppressor, H-RAS and K-RAS proto-oncogenes, transmembrane protein 127 (TMEM127), and Myc-associated factor X (MAX). Receptor tyrosine kinases (among others, RET, VEGFR, c-met) activate insulin receptor substrate 1 (IRS-1), which recruits the phosphatidylinositol-3-kinase (PI3K). PI3K activates AKT, which inhibits tuberous sclerosis proteins 1/2 (TSC1/2), leading to disinhibition/activation of the mammalian target of rapamycin (mTORC1); mTORC1 phosphorylates and activates various proteins, including p70S6 kinase (p70S6K), by which p70S6 is phosphorylated. Activated p70S6 promotes cell growth, proliferation, cell survival, and leads, among other effects, to the protein synthesis of HIF-1α, which favors angiogenesis [VEGF/platelet-derived growth factor (PDGF)] transcription, among others], invasion, and metastasis under hypoxic or pseudo-hypoxic conditions. AKT also inhibits glycogen synthase kinase 3 (GSK3). Persistent activation of PI3K leads to feedback downregulation of IRS-1, which may lead to GSK3 disinhibition/activation. The RAS/RAF/ERK pathway is also activated by tyrosine kinases (RET, among others) and activates mTORC1. NF1 mutations lead to disinhibition/activation of RAS. TMEM127 mutations lead to disinhibition/activation of mTORC1. The tumor suppressor MAX antagonizes Myc-dependent cell survival, proliferation, and angiogenesis: mutations lead to increased cell proliferation and angiogenesis. Cluster-3: The Wnt signaling cluster comprises somatic mutations in cold shock domain containing E1 (CSDE1) and the mastermind-like transcriptional coactivator 3 (MAML3) fusion genes. , pheochromocytoma-promoting loss-of-function mutation of a tumor suppressor gene; ○, pheochromocytoma-promoting gain-of-function mutation of a proto-oncogene. ↑, increase/upregulation; ⊥, inhibition; ↓, activation.
